MNXR118741: deoxynucleotide 3'-phosphatase

Reaction: thymidine + phosphate = thymidine 3'-phosphate + H2O
Mass and charge balanced.
Compounds:
- thymidine (MNXM420; chebi:17748), C10H14N2O5, charge 0, SMILES CC1=CN([C@H]2C[C@H](O)[C@@H](CO)O2)C(=O)NC1=O
- phosphate (MNXM9; chebi:43474), HO4P, charge -2, SMILES [H]OP(=O)([O-])[O-]
- thymidine 3'-phosphate (MNXM740949; chebi:77843), C10H13N2O8P, charge -2, SMILES CC1=CN([C@H]2C[C@H](OP(=O)([O-])[O-])[C@@H](CO)O2)C(=O)NC1=O
- H2O (WATER; mnx:WATER), H2O, charge 0, SMILES [H]O[H]
EC numbers: 3.1.3.34 (deoxynucleotide 3'-phosphatase)

The same reaction in each source database:
- MetaCyc RXN-14521: thymidine 3'-monophosphate + H2O => thymidine + phosphate
- Rhea 37247: thymidine 3'-phosphate + H2O = thymidine + phosphate
- ModelSEED rxn43982: H2O + T3P = Phosphate + Thymidine
